A microbial biotransformation rule
Aerobic Likelihood: Unlikely
EAWAG-BBD Reaction(s):
- Thioacetamide (CC(N)=S) + O2 + 2H+ + 2e- => Thioacetamide S-oxide (C\C(N)=[S+]\[O-]) + H2O; catalysed by thioacetamide S-oxygenase (EC 1.14.-.-); reference: Dodge AG, Richman JE, Johnson G, Wackett LP. Appl Environ Microbiol (2006) 72(12): 7468-76.
- Thiobenzamide (NC(=S)c1ccccc1) + O2 + NADPH + H+ => Thiobenzamide S-oxide (N\C(=[S+]/[O-])c1ccccc1) + NADP+ + H2O; catalysed by ethionamide monooxygenase (EC 1.14.13.-); reference: Vannelli TA, Dykman A, Ortiz de Montellano PR. J Biol Chem (2002) 277(15): 12824-9.
Similarities:
bt0162: disubstituted Sulfide --> disubstituted Sulfoxide
Enzymes whose known reactions match this rule in silico (enviLink): thioacetamide S-oxygenase (EC 1.14.-.-); ethionamide monooxygenase (EC 1.14.13.-).

Rule bt0327: Thioamide -> Thioamide S-oxide.